EC 2.5.1.23: sym-norspermidine synthase (BRENDA)
BRENDA pathways: polyamine pathway
KEGG pathways: Arginine and proline metabolism; Cysteine and methionine metabolism; Glutathione metabolism
MetaCyc pathways: long-chain polyamine biosynthesis; spermidine biosynthesis I; spermine biosynthesis; superpathway of polyamine biosynthesis II

Protein in Saccharolobus solfataricus: studied in [Cacciapuoti 1986, Facchiano 1992, Ragone 1992]
Substrates and products in Saccharolobus solfataricus: S-adenosylmethioninamine + propane-1,3-diamine => 5'-S-methyl-5'-thioadenosine + bis(3-aminopropyl)amine [Cacciapuoti 1986]; S-adenosylmethioninamine + putrescine => 5'-S-methyl-5'-thioadenosine + spermidine (36.7% of the activity compared to activity with 1,3-diaminopropane, propylamine transfer is operated through a sequential mechanism) [Cacciapuoti 1986]; S-adenosylmethioninamine + spermidine => 5'-S-methyl-5'-thioadenosine + spermine (6.8% of the activity compared to activity with 1,3-diaminopropane, propylamine transfer is operated through a sequential mechanism) [Cacciapuoti 1986]; S-adenosylmethioninamine + sym-norspermidine => 5'-S-methyl-5'-thioadenosine + ? (17.5% of the activity compared to activity with 1,3-diaminopropane, propylamine transfer is operated through a sequential mechanism) [Cacciapuoti 1986]
Inhibitors (-) in Saccharolobus solfataricus: 5'-isobutylthioadenosine [Cacciapuoti 1986]; 5'-methylthiotubercidin [Cacciapuoti 1986]; 5'-S-ethyl-5'-thioadenosine [Cacciapuoti 1986]; 5'-S-methyl-5'-thioadenosine (powerful competitive inhibitor) [Cacciapuoti 1986]; A9154C [Cacciapuoti 1986]; n-propylthioadenosine [Cacciapuoti 1986]; S-adenosyl(5')-3-thiopropylamine [Cacciapuoti 1986]; S-adenosyl-3-thio-1,8-diaminooctane [Cacciapuoti 1986]; S-adenosyl-3-thiopropylamine [Cacciapuoti 1986]; sinefungin [Cacciapuoti 1986]
Ki in Saccharolobus solfataricus: 0.0037 mM for 5'-S-methyl-5'-thioadenosine (pH 7.5, 78°C) [Cacciapuoti 1986]
IC50 in Saccharolobus solfataricus: 0.014 mM for 5'-S-methyl-5'-thioadenosine (pH 7.5, 78°C) [Cacciapuoti 1986]; 0.016 mM for S-adenosyl-3-thiopropylamine (pH 7.5, 78°C) [Cacciapuoti 1986]; 0.021 mM for S-adenosyl-3-thio-1,8-diaminooctane (pH 7.5, 78°C) [Cacciapuoti 1986]; 0.1 mM for sinefungin (pH 7.5, 78°C) [Cacciapuoti 1986]; 0.1 mM for 5'-S-ethyl-5'-thioadenosine (pH 7.5, 78°C) [Cacciapuoti 1986]; 0.1 mM for A9154C (pH 7.5, 78°C) [Cacciapuoti 1986]; 0.12 mM for n-propylthioadenosine (pH 7.5, 78°C) [Cacciapuoti 1986]; 0.15 mM for 5'-isobutylthioadenosine (pH 7.5, 78°C) [Cacciapuoti 1986]
KM in Saccharolobus solfataricus: 0.0079 mM for S-adenosylmethioninamine (pH 7.5, 78°C) [Cacciapuoti 1986]; 0.954 mM for sym-norspermidine (pH 7.5, 78°C) [Cacciapuoti 1986]; 1.539 mM for spermidine (pH 7.5, 78°C) [Cacciapuoti 1986]; 1.675 mM for propane-1,3-diamine (pH 7.5, 78°C) [Cacciapuoti 1986]; 3.85 mM for putrescine (pH 7.5, 78°C) [Cacciapuoti 1986]
Specific activity in Saccharolobus solfataricus: 2.059 µmol/min/mg (pH 7.5, 78°C) [Cacciapuoti 1986]
Expression in Saccharolobus solfataricus: no difference in its activity between the cells harvested during the logarithmic or the stationary phase of growth. Propylamine transferase is not induced by the addition of either 1 mM 1,3-diaminopropane or sym-norspermidine or spermidine to the standard culture medium [Cacciapuoti 1986]
Localisation in Saccharolobus solfataricus: cytosol (no activity is associated with the cellular particulate fraction) [Cacciapuoti 1986]
Subunits in Saccharolobus solfataricus: trimer (3 * 35000, SDS-PAGE) [Cacciapuoti 1986]; trimer [Facchiano 1992]
Molecular weight in Saccharolobus solfataricus: 35000 Da (3 * 35000, SDS-PAGE) [Cacciapuoti 1986]; 110000 Da (gel filtration, ultracentrifugation analysis) [Cacciapuoti 1986]; 110000 Da (gel filtration) [Facchiano 1992]; 112000 Da (ultracentrifugation) [Facchiano 1992]
pH optimum in Saccharolobus solfataricus: 7.5 [Cacciapuoti 1986]
pH range in Saccharolobus solfataricus: 6-9.5 (pH 6: about 50% of maximal activity, pH 9.5: about 50% of maximal activity) [Cacciapuoti 1986]
Temperature optimum in Saccharolobus solfataricus: 78 °C (assay at) [Cacciapuoti 1986]; 90 °C [Cacciapuoti 1986, Facchiano 1992]
Temperature range in Saccharolobus solfataricus: 50-110 °C (50°C: about 40% of maximal activity, 110°C: about 45% of maximal activity, 120°C: about 20% of maximal activity) [Cacciapuoti 1986]; 60-120 °C (less than 5% of maximal activity up to 45°C. 60°C: about 15% of maximal activity, 75°C: about 50% of maximal activity, 120°C: about 50% of maximal activity) [Facchiano 1992]
pI in Saccharolobus solfataricus: 5.3 (isoelectric focusing) [Cacciapuoti 1986]
Thermal stability in Saccharolobus solfataricus: 100 °C (1 h, completely stable) [Cacciapuoti 1986]; 120 °C (no protection by substrate against thermal inactivation at 120°C is observed by incubating the enzyme in the presence of polyamines) [Cacciapuoti 1986]; 25-85 °C (protein retains its quarternary structure between 25°C and 28°C. A highly reversible subtle conformational transition is detected by numerous structure-dependent techniques over 40-45°C, with a midpoint centered at 45°C) [Facchiano 1992]; 90 °C (rapidly looses activity above 90°C and can no longer be considered native) [Facchiano 1992]; 87 °C (the mechanism by which the protein achieves thermal stabilization is driven by a conformational equilibrium between two forms of different stability. The stability of each form towards denaturation is characterized by a specific temperature dependence. The low temperature form (form A), is stable over 12-89°C. Its stability maximum is 36.8 kJ/mol at 50°C. Form B, which is populated at higher temperature, spans the interval 28-146°C. Its stability maximum is 71.6 kJ/mol at 87°C) [Ragone 1992]
Storage in Saccharolobus solfataricus: -20°C, pH 7.5, stable for 1 months [Cacciapuoti 1986]
Names used in Saccharolobus solfataricus: propylaminc transferase [Facchiano 1992]

Protein in Hyperthermus butylicus: speE2 (A2BJU2) [Knott 2009]
Substrates and products in Hyperthermus butylicus: S-adenosyl 3-(methylthio)propylamine + propane-1,3-diamine -> S-methyl-5'-thioadenosine + bis(3-aminopropyl)amine [Knott 2009]; S-adenosyl 3-(methylthio)propylamine + spermidine -> S-methyl-5'-thioadenosine + thermospermine + H+ (at 5% of the specific activity compared to propane-1,3-diamine) [Knott 2009]
Specific activity in Hyperthermus butylicus: 0.002 µmol/min/mg (pH 7.5, 95°C, substrate: spermidine) [Knott 2009]; 0.038 µmol/min/mg (pH 7.5, 95°C, substrate: propane-1,3-diamine) [Knott 2009]
Subunits in Hyperthermus butylicus: x * 37000, SDS-PAGE [Knott 2009]; x * 34437, calculation from sequence [Knott 2009]
Molecular weight in Hyperthermus butylicus: 34437 Da (x * 34437, calculation from sequence) [Knott 2009]; 37000 Da (x * 37000, SDS-PAGE) [Knott 2009]
pH optimum in Hyperthermus butylicus: 7.5 (assay at) [Knott 2009]
Temperature optimum in Hyperthermus butylicus: 95 °C (assay at) [Knott 2009]
Cloning in Hyperthermus butylicus: expression in Escherichia coli with an N-terminal 6* His sequence [Knott 2009]
Names used in Hyperthermus butylicus: HbSpe 1 [Knott 2009]

Protein in Saccharolobus solfataricus MT-4 / DSM 5833: studied in [Cacciapuoti 1986]
Substrates and products in Saccharolobus solfataricus MT-4 / DSM 5833: S-adenosylmethioninamine + propane-1,3-diamine => 5'-S-methyl-5'-thioadenosine + bis(3-aminopropyl)amine [Cacciapuoti 1986]; S-adenosylmethioninamine + putrescine => 5'-S-methyl-5'-thioadenosine + spermidine (36.7% of the activity compared to activity with 1,3-diaminopropane, propylamine transfer is operated through a sequential mechanism) [Cacciapuoti 1986]; S-adenosylmethioninamine + spermidine => 5'-S-methyl-5'-thioadenosine + spermine (6.8% of the activity compared to activity with 1,3-diaminopropane, propylamine transfer is operated through a sequential mechanism) [Cacciapuoti 1986]; S-adenosylmethioninamine + sym-norspermidine => 5'-S-methyl-5'-thioadenosine + ? (17.5% of the activity compared to activity with 1,3-diaminopropane, propylamine transfer is operated through a sequential mechanism) [Cacciapuoti 1986]

Protein in Euglena gracilis: Z, strain 1224-5/25 [Aleksijevic 1979]
Natural substrates and products in Euglena gracilis: S-adenosylmethioninamine + propane-1,3-diamine -> 5'-methylthioadenosine + N-(3-aminopropyl)-1,3-diaminopropane [Aleksijevic 1979]
Substrates and products in Euglena gracilis: S-adenosylmethioninamine + propane-1,3-diamine -> 5'-methylthioadenosine + N-(3-aminopropyl)-1,3-diaminopropane (i.e. decarboxylated S-adenosylmethionine + 1,3-diaminopropane; product: i.e. sym-norspermidine) [Aleksijevic 1979]
Source tissue in Euglena gracilis: cell culture [Aleksijevic 1979]

Protein in Hyperthermus butylicus DSM 5456: speE2 (A2BJU2) [Knott 2009]
Substrates and products in Hyperthermus butylicus DSM 5456: S-adenosyl 3-(methylthio)propylamine + propane-1,3-diamine -> S-methyl-5'-thioadenosine + bis(3-aminopropyl)amine [Knott 2009]; S-adenosyl 3-(methylthio)propylamine + spermidine -> S-methyl-5'-thioadenosine + thermospermine + H+ (at 5% of the specific activity compared to propane-1,3-diamine) [Knott 2009]

References:
[Aleksijevic 1979] Aleksijevic, A.; Grove, J.; Schuber, F. Studies on polyamine biosynthesis in Euglena gracilis (1979), Biochim. Biophys. Acta, 565, 199-207.
[Cacciapuoti 1986] Cacciapuoti, G.; Porcelli, M.; Carteni-Farina, M.; Gambacorta, A.; Zappia, V. Purification and characterization of propylamine transferase from Sulfolobus solfataricus, an extreme thermophilic archaebacterium (1986), Eur. J. Biochem., 161, 263-271.
[Facchiano 1992] Facchiano, F.; Ragone, R.; Porcelli, M.; Cacciapuoti, G.; Colonna, G. Effect of temperature on the propylamine transferase from Sulfolobus solfataricus, an extreme thermophilic archaebacterium. 1. Conformational behavior of the oligomeric enzyme in solution (1992), Eur. J. Biochem., 204, 473-482.
[Ragone 1992] Ragone, R.; Facchiano, F.; Cacciapuoti, G.; Porcelli, M.; Colonna, G. Effect of temperature on the propylamine transferase from Sulfolobus solfataricus, an extreme thermophilic archaebacterium. 2. Denaturation and structural stability (1992), Eur. J. Biochem., 204, 483-490.
[Knott 2009] Knott, J.M. Biosynthesis of long-chain polyamines by crenarchaeal polyamine synthases from Hyperthermus butylicus and Pyrobaculum aerophilum (2009), FEBS Lett., 583, 3519-3524.